MNXR120350: reaction in the MetaNetX namespace

Reaction: CMP (MNXM1103302) + alpha-Kdo8N-(2->6)-lipid IVA (MNXM148044) + H(+) (MNXM1) = CMP-8-amino-3,8-dideoxy-alpha-D-manno-oct-2-ulosonate (MNXM148163) + lipid IVA (E. coli) (MNXM731760)
Mass and charge balanced.
EC numbers: 2.4.99; 2.4.99.-

The same reaction in each source database:
- MetaCyc RXN-16749: CMP-8-amino-3,8-dideoxy-alpha-D-manno-octulosonate + lipid IVA (E. coli) => alpha-Kdo8N-(2->6)-lipid IVA + CMP + H+
- ModelSEED rxn45144: Lipid IV(A) + CMP-8-amino-3,8-dideoxy-alpha-D-manno-octulosonate = CMP + H+ + alpha-Kdo8N-(2->6)-lipid IVA
